aqualysin 1
KEGG ortholog K20754
Symbol: pstI
EC: 3.4.21.111
